One subsystem of iEC1349_Crooks, a genome-scale metabolic model of Escherichia coli ATCC 8739: 38 reactions and 29 genes.
The model file names no subsystems; reactions are grouped by the subsystem or pathway that their identifiers have in BiGG, VMH, KEGG or MetaCyc, so a group may be only a fragment of its pathway.

1. D-alanine-D-alanine dipeptidase, EC 3.4.13.22
   D-Alanyl-D-alanine + H2O => 2 D-Alanine  (cytosol)
   Genes: ECOLC_RS11620
   Rhea 20662, 20664; KEGG R07651; MetaNetX MNXR95675

2. Murein L,D-endopeptidase (murein3px3p) (periplasm)
   H2O + Two disacharide linked murein units, tripeptide crosslinked tripeptide (A2pm->A2pm) (middle of chain) => Two linked disacharide tripeptide murein units (uncrosslinked, middle of chain)  (periplasm)
   MetaNetX MNXR143242

3. Murein lytic transglycosylase (murein3p3p) (periplasm)
   Two linked disacharide tripeptide murein units (uncrosslinked, middle of chain) => 2 N-Acetyl-D-glucosamine(anhydrous)N-Acetylmuramyl-tripeptide  (periplasm)
   Genes: emtA or ECOLC_RS03995 or ECOLC_RS06030 or ECOLC_RS19680 or ECOLC_RS04815 or ECOLC_RS05385
   MetaNetX MNXR143247

4. N-Acetyl-D-glucosamine(anhydrous)N-Acetylmuramyl-tripeptide amidase (periplasm)
   N-Acetyl-D-glucosamine(anhydrous)N-Acetylmuramyl-tripeptide + H2O => L-alanine-D-glutamate-meso-2,6-diaminoheptanedioate + N-Acetyl-D-glucosamine(anhydrous)N-Acetylmuramic acid  (periplasm)
   Genes: ECOLC_RS06670 or amiC or ECOLC_RS20665
   MetaNetX MNXR95543

5. Tripeptide (LalaDgluMdap) transport via ABC system (periplasm)
   L-alanine-D-glutamate-meso-2,6-diaminoheptanedioate [periplasm] + ATP [cytosol] + H2O [cytosol] => L-alanine-D-glutamate-meso-2,6-diaminoheptanedioate [cytosol] + ADP [cytosol] + H+ [cytosol] + Phosphate [cytosol]
   Genes: ECOLC_RS12295 and oppB and ECOLC_RS12765 and oppD and ECOLC_RS12755
   MetaNetX MNXR94970

6. L-alanyl-gamma-D-glutamyl-meso-diaminopimelate hydrolase
   L-alanine-D-glutamate-meso-2,6-diaminoheptanedioate + H2O => Meso-2,6-Diaminoheptanedioate + L-alanine-D-glutamate  (cytosol)
   Genes: ECOLC_RS12320
   MetaNetX MNXR101002

7. L-alanyl-gamma-glutamate epimerase, EC 5.1.1.20
   L-alanine-D-glutamate <=> L-alanine-L-glutamate  (cytosol)
   Genes: ECOLC_RS12325
   Rhea 28394, 28395; KEGG R10938; MetaNetX MNXR95690

8. L-alanyl-gamma-L-glutamate peptidase, EC 3.4.13.18
   L-alanine-L-glutamate + H2O => L-Alanine + L-Glutamate  (cytosol)
   Genes: ECOLC_RS17970
   Rhea 29336, 29337; MetaNetX MNXR101011

9. UDP-N-acetylmuramate:L-alanyl-gamma-D-glutamyl-meso-diaminopimelate ligase
   L-alanine-D-glutamate-meso-2,6-diaminoheptanedioate + ATP + UDP-N-acetylmuramate => ADP + H+ + Phosphate + UDP-N-acetylmuramoyl-L-alanyl-D-gamma-glutamyl-meso-2,6-diaminopimelate  (cytosol)
   Genes: ECOLC_RS20320
   MetaNetX MNXR143440

10. GlcNAc-anhMurNAc transport in via proton symport (periplasm)
   N-Acetyl-D-glucosamine(anhydrous)N-Acetylmuramic acid [periplasm] + H+ [periplasm] => N-Acetyl-D-glucosamine(anhydrous)N-Acetylmuramic acid [cytosol] + H+ [cytosol]
   Genes: ECOLC_RS17200
   MetaNetX MNXR95555

11. N-Acetyl-D-glucosamine(anhydrous)N-Acetylmuramyl beta -1,4-N-acetylglucosaminidase
   N-Acetyl-D-glucosamine(anhydrous)N-Acetylmuramic acid + H2O => N-Acetyl-D-glucosamine + 1,6-anhydrous-N-Acetylmuramate  (cytosol)
   Genes: ECOLC_RS13385
   MetaNetX MNXR95550

12. N-acetylglucosamine kinase, EC 2.7.1.59
   N-Acetyl-D-glucosamine + ATP => N-Acetyl-D-glucosamine 6-phosphate + ADP + H+  (cytosol)
   Genes: ECOLC_RS13325
   Rhea 17420, 17418; KEGG R01201; MetaNetX MNXR95249

13. 1,6-anhydrous-N-Acetylmuramate kinase
   1,6-anhydrous-N-Acetylmuramate + ATP + H2O => N-acetylmuramate 6-phosphate + ADP + H+  (cytosol)
   Genes: ECOLC_RS10690
   MetaNetX MNXR95840

14. GlcNAc-anhMurNAc tripeptide transport in via proton symport (periplasm)
   N-Acetyl-D-glucosamine(anhydrous)N-Acetylmuramyl-tripeptide [periplasm] + H+ [periplasm] => N-Acetyl-D-glucosamine(anhydrous)N-Acetylmuramyl-tripeptide [cytosol] + H+ [cytosol]
   Genes: ECOLC_RS17200
   MetaNetX MNXR95545

15. N-Acetyl-D-glucosamine(anhydrous)N-Acetylmuramyl-tripeptide amidase
   N-Acetyl-D-glucosamine(anhydrous)N-Acetylmuramyl-tripeptide + H2O => L-alanine-D-glutamate-meso-2,6-diaminoheptanedioate + N-Acetyl-D-glucosamine(anhydrous)N-Acetylmuramic acid  (cytosol)
   Genes: ECOLC_RS19055
   MetaNetX MNXR95543

16. N-Acetyl-D-glucosamine(anhydrous)N-Acetylmuramyl-tripeptide beta -1,4-N-acetylglucosaminidase
   N-Acetyl-D-glucosamine(anhydrous)N-Acetylmuramyl-tripeptide + H2O => N-Acetyl-D-glucosamine + 1,6-anhydrous-N-Acetylmuramyl-tripeptide  (cytosol)
   Genes: ECOLC_RS13385
   MetaNetX MNXR95544

17. Anhydrous-N-Acetylmuramyl-tripeptide amidase
   1,6-anhydrous-N-Acetylmuramyl-tripeptide + H2O => L-alanine-D-glutamate-meso-2,6-diaminoheptanedioate + 1,6-anhydrous-N-Acetylmuramate  (cytosol)
   Genes: ECOLC_RS19055
   MetaNetX MNXR95792

18. Murein L,D-endopeptidase (murein5px3p) (periplasm)
   H2O + Two disacharide linked murein units, pentapeptide corsslinked tripeptide (A2pm->A2pm) (middle of chain) => Two linked disacharide pentapeptide and tripeptide murein units (uncrosslinked, middle of chain)  (periplasm)
   MetaNetX MNXR143243

19. Murein D,D-endopeptidase (murein3px4p) (periplasm)
   H2O + Two disacharide linked murein units, tripeptide crosslinked tetrapeptide (A2pm->D-ala) (middle of chain) => Two linked disacharide tetrapeptide and tripeptide murein units (uncrosslinked, middle of chain)  (periplasm)
   Genes: ECOLC_RS02750 or ECOLC_RS07120 or ECOLC_RS08105
   MetaNetX MNXR101435

20. Murein lytic transglycosylase (murein4p3p) (periplasm)
   Two linked disacharide tetrapeptide and tripeptide murein units (uncrosslinked, middle of chain) => N-Acetyl-D-glucosamine(anhydrous)N-Acetylmuramyl-tripeptide + N-Acetyl-D-glucosamine(anhydrous)N-Acetylmuramyl-tetrapeptide  (periplasm)
   Genes: emtA or ECOLC_RS06030 or ECOLC_RS03995 or ECOLC_RS19680 or ECOLC_RS04815 or ECOLC_RS05385
   MetaNetX MNXR143246

21. N-Acetyl-D-glucosamine(anhydrous)N-Acetylmuramyl-tetrapeptide L,D-carboxypeptidase (periplasmic)
   N-Acetyl-D-glucosamine(anhydrous)N-Acetylmuramyl-tetrapeptide + H2O => D-Alanine + N-Acetyl-D-glucosamine(anhydrous)N-Acetylmuramyl-tripeptide  (periplasm)
   MetaNetX MNXR95547

22. N-Acetyl-D-glucosamine(anhydrous)N-Acetylmuramyl-tetrapeptide amidase (periplasm)
   N-Acetyl-D-glucosamine(anhydrous)N-Acetylmuramyl-tetrapeptide + H2O => L-alanine-D-glutamate-meso-2,6-diaminoheptanedioate-D-alanine + N-Acetyl-D-glucosamine(anhydrous)N-Acetylmuramic acid  (periplasm)
   Genes: ECOLC_RS06670 or amiC or ECOLC_RS20665
   MetaNetX MNXR95546

23. Tetrapeptide L,D-carboxypeptidase (periplasm)
   L-alanine-D-glutamate-meso-2,6-diaminoheptanedioate-D-alanine + H2O => L-alanine-D-glutamate-meso-2,6-diaminoheptanedioate + D-Alanine  (periplasm)
   MetaNetX MNXR95049

24. Tetrapeptide (LalaDgluMdapDala) transport via ABC system (periplasm)
   L-alanine-D-glutamate-meso-2,6-diaminoheptanedioate-D-alanine [periplasm] + ATP [cytosol] + H2O [cytosol] => L-alanine-D-glutamate-meso-2,6-diaminoheptanedioate-D-alanine [cytosol] + ADP [cytosol] + H+ [cytosol] + Phosphate [cytosol]
   Genes: ECOLC_RS12775 and oppB and ECOLC_RS12765 and oppD and ECOLC_RS12755
   MetaNetX MNXR95050

25. Tetrapeptide L,D-carboxypeptidase
   L-alanine-D-glutamate-meso-2,6-diaminoheptanedioate-D-alanine + H2O => L-alanine-D-glutamate-meso-2,6-diaminoheptanedioate + D-Alanine  (cytosol)
   Genes: ECOLC_RS13050
   MetaNetX MNXR95049

26. UDP-N-acetylmuramate:L-alanyl-gamma-D-glutamyl-meso-diaminopimelate-D-alanine ligase
   L-alanine-D-glutamate-meso-2,6-diaminoheptanedioate-D-alanine + ATP + UDP-N-acetylmuramate => ADP + H+ + Phosphate + UDP-N-acetylmuramoyl-L-alanyl-D-gamma-glutamyl-meso-2,6-diaminopimelate-D-alanine  (cytosol)
   Genes: ECOLC_RS20320
   MetaNetX MNXR143441

27. UDP-N-acetylmuramoyl-L-alanyl-D-gamma-glutamyl-meso-2,6-diaminopimelate-D-alanine L,D-carboxypeptidase
   H2O + UDP-N-acetylmuramoyl-L-alanyl-D-gamma-glutamyl-meso-2,6-diaminopimelate-D-alanine => D-Alanine + UDP-N-acetylmuramoyl-L-alanyl-D-gamma-glutamyl-meso-2,6-diaminopimelate  (cytosol)
   Genes: ECOLC_RS13050
   MetaNetX MNXR105116

28. GlcNAc-anhMurNAc tetrapeptide transport in via proton symport (periplasm)
   N-Acetyl-D-glucosamine(anhydrous)N-Acetylmuramyl-tetrapeptide [periplasm] + H+ [periplasm] => N-Acetyl-D-glucosamine(anhydrous)N-Acetylmuramyl-tetrapeptide [cytosol] + H+ [cytosol]
   Genes: ECOLC_RS17200
   MetaNetX MNXR95549

29. N-Acetyl-D-glucosamine(anhydrous)N-Acetylmuramyl-tetrapeptide L,D-carboxypeptidase
   N-Acetyl-D-glucosamine(anhydrous)N-Acetylmuramyl-tetrapeptide + H2O => D-Alanine + N-Acetyl-D-glucosamine(anhydrous)N-Acetylmuramyl-tripeptide  (cytosol)
   Genes: ECOLC_RS13050
   MetaNetX MNXR95547

30. N-Acetyl-D-glucosamine(anhydrous)N-Acetylmuramyl-tetrapeptide amidase
   N-Acetyl-D-glucosamine(anhydrous)N-Acetylmuramyl-tetrapeptide + H2O => L-alanine-D-glutamate-meso-2,6-diaminoheptanedioate-D-alanine + N-Acetyl-D-glucosamine(anhydrous)N-Acetylmuramic acid  (cytosol)
   Genes: ECOLC_RS19055
   MetaNetX MNXR95546

31. N-Acetyl-D-glucosamine(anhydrous)N-Acetylmuramyl-tetrapeptide beta -1,4-N-acetylglucosaminidase
   N-Acetyl-D-glucosamine(anhydrous)N-Acetylmuramyl-tetrapeptide + H2O => N-Acetyl-D-glucosamine + 1,6-anhydrous-N-Acetylmuramyl-tetrapeptide  (cytosol)
   Genes: ECOLC_RS13385
   MetaNetX MNXR95548

32. Anhydrous-N-Acetylmuramyl-tetrapeptide L,D-carboxypeptidase
   1,6-anhydrous-N-Acetylmuramyl-tetrapeptide + H2O => D-Alanine + 1,6-anhydrous-N-Acetylmuramyl-tripeptide  (cytosol)
   Genes: ECOLC_RS13050
   MetaNetX MNXR95794

33. Anhydrous-N-Acetylmuramyl-tetrapeptide amidase
   1,6-anhydrous-N-Acetylmuramyl-tetrapeptide + H2O => L-alanine-D-glutamate-meso-2,6-diaminoheptanedioate-D-alanine + 1,6-anhydrous-N-Acetylmuramate  (cytosol)
   Genes: ECOLC_RS19055
   MetaNetX MNXR95793

34. Murein D,D-endopeptidase (murein5px4p) (periplasm)
   H2O + Two disacharide linked murein units, pentapeptide crosslinked tetrapeptide (A2pm->D-ala) (middle of chain) => Two linked disacharide pentapeptide and tetrapeptide murein units (uncrosslinked, middle of chain)  (periplasm)
   Genes: ECOLC_RS02750 or ECOLC_RS07120 or ECOLC_RS08105
   MetaNetX MNXR101436

35. Murein D,D-endopeptidase (murein4px4px4p) (periplasm)
   H2O + Three disacharide linked murein units (tetrapeptide crosslinked tetrapeptide (A2pm->D-ala) & tetrapeptide corsslinked tetrapeptide (A2pm->D-ala)) (middle of chain) => Three disacharide linked murein units (tetrapeptide crosslinked tetrapeptide (A2pm->D-ala), one uncrosslinked tetrapaptide) (middle of chain)  (periplasm)
   Genes: ECOLC_RS02750 or ECOLC_RS07120 or ECOLC_RS08105
   MetaNetX MNXR143211

36. Murein lytic transglycosylase (murein4px4p4p) (periplasm)
   Three disacharide linked murein units (tetrapeptide crosslinked tetrapeptide (A2pm->D-ala), one uncrosslinked tetrapaptide) (middle of chain) => N-Acetyl-D-glucosamine(anhydrous)N-Acetylmuramyl-tetrapeptide + Two disacharide linked murein units, tetrapeptide corsslinked tetrapeptide (A2pm->D-ala) (middle of chain)  (periplasm)
   Genes: ECOLC_RS05385 or emtA or ECOLC_RS03995 or ECOLC_RS06030 or ECOLC_RS19680 or ECOLC_RS04815
   MetaNetX MNXR143248

37. Murein D,D-endopeptidase (murein4px4p) (periplasm)
   H2O + Two disacharide linked murein units, tetrapeptide corsslinked tetrapeptide (A2pm->D-ala) (middle of chain) => Two linked disacharide tetrapeptide murein units (uncrosslinked, middle of chain)  (periplasm)
   Genes: ECOLC_RS02750 or ECOLC_RS07120 or ECOLC_RS08105
   MetaNetX MNXR143210

38. Murein lytic transglycosylase (murein4p4p) (periplasm)
   Two linked disacharide tetrapeptide murein units (uncrosslinked, middle of chain) => 2 N-Acetyl-D-glucosamine(anhydrous)N-Acetylmuramyl-tetrapeptide  (periplasm)
   Genes: ECOLC_RS06030 or ECOLC_RS03995 or ECOLC_RS19680 or ECOLC_RS04815 or ECOLC_RS05385 or emtA
   MetaNetX MNXR143245

Subsystem: Murein Recycling